Reaction: PMF [side 1] + trigalacturonate [side 2] = PMF [side 2] + trigalacturonate [side 1]
Mass and charge balanced. Transport between compartments.
Compounds:
- PMF (MNXM01; mnx:PMF), H, charge 1, SMILES [H+]
- trigalacturonate (MNXM169296; metacycM:CPD-10309), C18H21O18, charge -3, SMILES O=C([O-])C1=C[C@H](O)[C@@H](O)[C@@H](O[C@@H]2[C@H](O)[C@@H](O)[C@@H](O[C@@H]3[C@H](O)[C@@H](O)C(O)O[C@@H]3C(=O)[O-])O[C@@H]2C(=O)[O-])O1

The same reaction in each source database:
- ModelSEED: H+ [inside] + trigalacturonate [outside] = H+ [outside] + trigalacturonate [inside]

Names: TRANS-RXNAVI-27596.ce.brachyexp.CPD-10309_CPD-10309

Source identifiers: ModelSEED rxn29832
MetaNetX MNXR179017
